ELP4 (SGD:S000006022)
GO-CAM causal activity model. Organism: Saccharomyces cerevisiae S288C.

Annotated activities:
- ELP4 acts in regulation of transcription by RNA polymerase II [mutant phenotype: PMID 11689709]
- ELP4 acts in tRNA wobble uridine modification [mutant phenotype: PMID 18755837]
Other statements:
- ELP4 (contributes to ATP hydrolysis activity) [direct assay: PMID 22343726]
- ELP4 (contributes to tRNA binding) [direct assay: PMID 22343726]
- ELP4 (located in cytoplasm) [high throughput direct assay: PMID 11914276]
- ELP4 (part of elongator holoenzyme complex) [direct assay: PMID 11689709]